MNXR106828: glutathione:cystine oxidoreductase

Reaction: glutathione disulfide (MNXM1371191) + 2 cysteine (MNXM738067) = 2 glutathione (MNXM490899) + L-cystine (MNXM927)
Mass and charge balanced.
Compounds:
- glutathione disulfide (MNXM1371191; chebi:58297), C20H30N6O12S2, charge -2, SMILES [NH3+][C@@H](CCC(=O)N[C@@H](CSSC[C@H](NC(=O)CC[C@H]([NH3+])C(=O)[O-])C(=O)NCC(=O)[O-])C(=O)NCC(=O)[O-])C(=O)[O-]
- cysteine (MNXM738067; chebi:15356), C3H7NO2S, charge 0, SMILES NC(CS)C(=O)O
- glutathione (MNXM490899; chebi:57925), C10H16N3O6S, charge -1, SMILES [NH3+][C@@H](CCC(=O)N[C@@H](CS)C(=O)NCC(=O)[O-])C(=O)[O-]
- L-cystine (MNXM927; chebi:35491), C6H12N2O4S2, charge 0, SMILES [NH3+][C@@H](CSSC[C@H]([NH3+])C(=O)[O-])C(=O)[O-]
EC numbers: 1.8.4.4 (glutathione--cystine transhydrogenase)

The same reaction in each source database:
- KEGG R01109 (glutathione:cystine oxidoreductase): Cystine + 2 Glutathione <=> Glutathione disulfide + 2 Cysteine
- ModelSEED rxn00822 (Glutathione:cystine oxidoreductase; R01109): 2 GSH + Cystine = Oxidized glutathione + 2 Cysteine
